Published model iPP668: Exchange and demand reactions
Organism: an organism that the file does not name
149 reactions.

Boundary reactions, extracellular, both ways: 13BDglcn; 2mbald; 2mbtoh; 2mppal; 2phetoh; 3c3hmp; 3mbald; 3mop; 4abut; 4abz; 5aop; abt; ac; acald; ade; adn; akg; ala-D; ala-L; alltn; alltt; amet; arab-L; arg-L; asn-L; asp-L; btd-RR; btn; chol; cit; co2; crn; csn; cys-L; cytd; dad-2; dcyt; dgsn; din; dttp; duri; epist; epistest_PP; ergst; ergstest_PP; etha; etoh; fe2; fecost; fecostest_PP; fmn; for; fru; fum; g3pc; g3pi; gal; gam6p; gcald; glc-D; gln-L; glu-L; glx; gly; glyc; gsn; gthox; gthrd; gua; h; h2o; hdca; hdcea; his-L; hxan; iamoh; ibutoh; id3acald; ile-L; ind3eth; inost; ins; lac-D; lac-L; lanost; lanostest_PP; leu-L; lys-L; mal-L; malt; man; met-L; metoh; mmet; mnt; na1; nac; nadp; Nbfortyr; nh4; nmn; o2; oaa; ocdca; ocdcea; ocdcya; orn; pacald; pap; pc_PP; phe-D; phe-L; pi; pnto-R; pro-L; ptd1ino_PP; ptrc; pyr; rib-D; ribflv; sbt-D; sbt-L; ser-L; so3; so4; spmd; sprm; srb-L; succ; thm; thmmp; thmpp; thr-L; thym; thymd; tre; trp-L; ttdca; tyr-L; ura; urea; uri; val-L; xan; xtsn; xyl-D; xylt; zymst; zymstest_PP.